Organism: Salmonella typhi

Sub-pathway: L-serine from 3-phospho-D-glycerate
Step 2 of 3: Phosphoserine aminotransferase, gene serC (STY0977), UniProt P62677, EC 2.6.1.52
  O-phospho-L-serine + 2-oxoglutarate = 3-phosphooxypyruvate + L-glutamate [RHEA:14329]
  4-(phosphooxy)-L-threonine + 2-oxoglutarate = (R)-3-hydroxy-2-oxo-4-phosphooxybutanoate + L-glutamate [RHEA:16573]
  Cofactors: pyridoxal 5'-phosphate
  Location: Cytoplasm
  Function: Catalyzes the reversible conversion of 3-phosphohydroxypyruvate to phosphoserine and of 3-hydroxy-2-oxo-4-phosphonooxybutanoate to phosphohydroxythreonine.
  Evidence for the pathway: by sequence model

Pathway: L-serine biosynthesis (amino-acid biosynthesis) in Salmonella typhi.
